Pathway: D-alanine biosynthesis
Organism: Nitratidesulfovibrio vulgaris (strain ATCC 29579 / DSM 644 / CCUG 34227 / NCIMB 8303 / VKM B-1760 / Hildenborough) (Desulfovibrio vulgaris)

Class: Amino-acid biosynthesis

Sub-pathway: D-alanine from L-alanine
Step 1 of 1: Alanine racemase, gene alr (DVU_0955), UniProt Q72DH4, EC 5.1.1.1
  L-alanine = D-alanine [RHEA:20249]
  Cofactors: pyridoxal 5'-phosphate
  Function: Catalyzes the interconversion of L-alanine and D-alanine. May also act on other amino acids.
  Evidence for the pathway: by sequence model
